Disease: HELIX syndrome
KEGG disease H02486
Category: Skin disease

HELIX syndrome is characterized by hypohidrosis, electrolyte imbalance, lacrimal gland dysfunction, ichthyosis, and xerostomia. It has been reported that mutations in CLDN10 cause HELIX syndrome.

Genes:
CLDN10 (claudin 10)

Pathways:
Tight junction (hsa04530)
Cell adhesion molecule (CAM) interaction (hsa04514)

Classification:
Human diseases in ICD-11 classification > 20 Developmental anomalies > Multiple developmental anomalies or syndromes > LD27  Syndromes with skin or mucosal anomalies as a major feature

Cross-references:
ICD-11: LD27.Y
OMIM: 617671

References:
Hadj-Rabia S et al. Multiplex epithelium dysfunction due to CLDN10 mutation: the HELIX syndrome. Genet Med 20:190-201 (2018) doi:10.1038/gim.2017.71
